Pathway: methanogenesis from trimethylamine
Organism: Methanococcoides burtonii (strain DSM 6242 / NBRC 107633 / OCM 468 / ACE-M)

Class: One-carbon metabolism

Member: Trimethylamine methyltransferase MttB, gene mttB (Mbur_2308), UniProt Q12TR2, EC 2.1.1.250
  Co(I)-[trimethylamine-specific corrinoid protein] + trimethylamine + H(+) = methyl-Co(III)-[trimethylamine-specific corrinoid protein] + dimethylamine [RHEA:39287]
